Pathway figure: Summary of the systemic involvement of choline-containing species and their potential relationship with inflammatory processes
Paper: Systems parasitology: effects of Fasciola hepatica on the neurochemical profile in the rat brain. Jasmina Saric, et al. Mol Syst Biol. 2010;6:396-396. PMC2925528, F1
Text mining of the figure suggests these Homo sapiens genes: PC, LTA, PGF, TRA

Caption: Summary of the systemic involvement of choline-containing species and their potential relationship with inflammatory processes. Increased immune activity in the liver- and gut-associated lymphoid tissue (GALT) in the colon on F. hepatica infection may lead to cell-internal lipid degradation to arachidonic acid, which is the substrate of many eicosanoic pro-inflammatory mediators. The spleen and the kidney, in which inflammatory activity is less extensive, respond to the infection with increased betaine, which shares the same pathway. AA, amino acids; CDP-Cho, CDP-choline; Cho, choline; GPC, glycerophosphocholine; HE, hydroxyeicosatetraenoic acid; Hp, hydroxyperoxy-eicosatetranoic acid; LA, lipoxin; LT, leukotrienes; PC, phosphatidylcholine; PG, prostaglandine; PhCho, phosphocholine; PL, phospholipase; SM, sphingomyelin; TX, thromboxane; ; increased relative metabolic levels; *pro-inflammatory effects.
